Reaction: acetyl-CoA + 2-methylbutanedioic acid + 3 H(+) = Methylsuccinyl-CoA + acetate
Mass and charge balanced.
Compounds:
- acetyl-CoA (MNXM1104266; chebi:57288), C23H34N7O17P3S, charge -4, SMILES CC(=O)SCCNC(=O)CCNC(=O)[C@H](O)C(C)(C)COP(=O)([O-])OP(=O)([O-])OC[C@H]1O[C@@H](N2C=NC3=C2N=CN=C3N)[C@H](O)[C@@H]1OP(=O)([O-])[O-]
- 2-methylbutanedioic acid (MNXM1368689; chebi:91315), C5H8O4, charge 0, SMILES CC(CC(=O)O)C(=O)O
- H(+) (MNXM1; mnx:PROTON), H, charge 1, SMILES [H+]
- Methylsuccinyl-CoA (MNXM1105877; sabiorkM:30203), C26H42N7O19P3S, charge 0, SMILES CC(CC(=O)O)C(=O)SCCN=C(O)CCN=C(O)[C@H](O)C(C)(C)COP(=O)(O)OP(=O)(O)OC[C@H]1O[C@@H](N2C=NC3=C(N)N=CN=C32)[C@H](O)[C@@H]1OP(=O)(O)O
- acetate (MNXM26; chebi:30089), C2H3O2, charge -1, SMILES CC(=O)[O-]

The same reaction in each source database:
- SABIO-RK: Acetyl-CoA + Methylsuccinate = Acetate + Methylsuccinyl-CoA

Names: succinyl-CoA:acetate CoA-transferase
EC numbers: 2.8.3.18 (succinyl-CoA:acetate CoA-transferase)
Source identifiers: SABIO-RK 14389
MetaNetX MNXR172266
